Type: synthetic organic

Targets:
- NK2 receptor [TACR2] (antagonist; pKi 3.8; human; PMID 7562491)
- NK2 receptor (antagonist, selective; pKi 5.0; guinea pig; PMID 7562491)

Ligand: ZM 253270